Pathway figure: Phosphatidylinositol 3-kinase (PI3K) signaling cascade
Paper: The PI3K Pathway As Drug Target in Human Cancer. Kevin D. Courtney, et al. J Clin Oncol. 2010 Feb 20;28(6):1075-1083. PMC2834432, F1
Possible Homo sapiens genes, matched automatically to the figure's text: PTEN, PDK1, MLST8, RICTOR, MTOR, TSC2, BAD, MDM2, TSC1, RHEB

Caption: The phosphatidylinositol 3-kinase (PI3K) signaling cascade. PI3K signaling impacts on cell growth, survival, and metabolism. Arrows represent activation, while bars reflect inhibition. A negative feedback loop has been described from the downstream target S6 kinase (S6K) to the adaptor protein IRS-1. RTK, receptor tyrosine kinase; GPCR, G-protein coupled receptor; P, phosphate; G, G protein; PTEN, phosphatase and tensin homolog; IRS-1, insulin receptor substrate 1; eIF4E, eukaryotic initiation factor 4E; S6, ribosomal S6 protein; PIP2, phosphatidylinositol 4,5-bisphosphate; mTORC2, rapamycin (mTOR) –containing protein complex 2. (*) p110 alpha, beta, or delta.
